TREX transcription-export complex, DX39B variant
Organism: Homo sapiens
Complex Portal accession: CPX-2488
Also called: THO-UAP56 complex; THO-DDX39B complex

Selectively binds maturing mRNA at the messenger ribonucleoprotein complex 5'-end, splice junctions, and 3'-end and licenses mRNA for nuclear export by loading the global mRNA-export factor NXF1-NXT (CPX-725/CPX-2435) . Also acts to chaperone the nascent mRNA by inhibiting the formation of harmful DNA-RNA hybrids, (R-loops), thus protecting genome integrity. The THO subcomplex is recruited to the mRNP and delivers DDX39B, which clamps the mRNA. THO-DDX39B binds export adapters such as ALYREF and together they promote loading of NXF1-NXT onto mRNA.. It is predicted that the multiple variants of this complex may exist with different compositional rearrangements of its adapter subunits.

Properties: A seven-subunit core complex (THOC1-2, 5-7, DDX39B) multimerizes into a 28-subunit tetrameric assembly, suggesting that selective recognition of mature mRNA is facilitated by the simultaneous sensing of multiple, spatially distant mRNA regions and maturation markers. The tetramer consists of two asymmetric dimers, each comprising two seven-subunit core monomers. Two DDX39B RNA helicases are juxtaposed at each end of the tetramer, which allows one bivalent accessory protein such as ALYREF to bridge adjacent helicases and regulate the TREX-mRNA interaction.

Gene Ontology: mRNA export from nucleus (GO:0006406); mRNA binding (GO:0003729); transcription export complex (GO:0000346)

Components:
- ZC3H11A (Zinc finger CCCH domain-containing protein 11A, UniProt O75152)
- SARNP (SAP domain-containing ribonucleoprotein, UniProt P82979)
- ERH (Enhancer of rudimentary homolog, UniProt P84090)
- THOC5 (THO complex subunit 5, UniProt Q13769)
- DDX39B (Spliceosome RNA helicase DDX39B, UniProt Q13838)
- NCBP3 (Nuclear cap-binding protein subunit 3, UniProt Q53F19)
- THOC7 (THO complex subunit 7, UniProt Q6I9Y2)
- ALYREF (THO complex subunit 4, UniProt Q86V81)
- THOC6 (THO complex subunit 6, UniProt Q86W42)
- THOC2 (THO complex subunit 2, UniProt Q8NI27)
- THOC1 (THO complex subunit 1, UniProt Q96FV9)
- THOC3 (THO complex subunit 3, UniProt Q96J01)
- FYTTD1 (UAP56-interacting factor, UniProt Q96QD9)
- POLDIP3 (Polymerase delta-interacting protein 3, UniProt Q9BY77)
- LUZP4 (Leucine zipper protein 4, UniProt Q9P127)
- CHTOP (Chromatin target of PRMT1 protein, UniProt Q9Y3Y2)

EC: 3.6.4.13
Rhea reactions: RHEA:13065
Reactome: R-HSA-8849116
PDB structures: 7ZNK, 7APK
EMDB maps: EMD-11857, EMD-14804
hu.MAP: huMAP3_06572.1, huMAP3_02837.1
Evidence: biological system reconstruction evidence based on inference from background scientific knowledge used in manual assertion (ECO:0005547)
References: PMID 33191911, PMID 37020021